Pathway figure: Possible mechanisms for the anticancer activities of LBPs.Notes: LBPs inhibit the proliferation of various types of cancer cells and induce cell cycle arrest at the G0/G1, S, or G2/M phase
Paper: An evidence-based update on the pharmacological activities and possible molecular targets of Lycium barbarum polysaccharides. Jiang Cheng, et al. Drug Des Devel Ther. 2015;9:33-78. PMC4277126, F4
Possible Homo sapiens genes, matched automatically to the figure's text: BCL2, APAF1, BAX, TP53

Caption: Possible mechanisms for the anticancer activities of LBPs.Notes: LBPs inhibit the proliferation of various types of cancer cells and induce cell cycle arrest at the G0/G1, S, or G2/M phase. LBPs inhibit the growth of cancer xenografts in nude mice. In cancer patients, LAK/IL-2 plus LBP treatment leads to more marked increase in NK and LAK cell activity than LAK/IL-2 alone. LBPs regulate the expression of Bcl-2 and Bax to induce tumor cell apoptosis via increasing intracellular Ca2+ concentration and mitochondrial pathway. LBPs inhibit the growth of MCF-7 cells through activation of Erk1/2 and modulation of estrogen metabolism. LBPs downregulate the expression of cyclin D, cyclin E, and CDK2 in colon cancer cells. LBPs stimulate p53-mediated apoptosis in liver cancer cells due to inhibition of NF-κB.Abbreviations: LBPs, Lycium barbarum polysaccharides; IL-2, interleukin-2; NK, natural killer; LAK, lymphokine activated killer; MCF-7, Michigan Cancer Foundation-7; CDK2, cyclin-dependent kinase 2; NF-κB, nuclear factor κB.
